Reaction catalysed:
- a 1-acyl-2-hexadecanoyl-glycerolipid + 2 reduced [2Fe-2S]-[ferredoxin] + O2 + 2 H(+) = a 1-acyl-2-[(9Z)-hexadecenoyl]-glycerolipid + 2 oxidized [2Fe-2S]-[ferredoxin] + 2 H2O
Rhea reactions: a 1-acyl-2-hexadecanoyl-glycerolipid + 2 reduced [2Fe-2S]-[ferredoxin] + O2 + 2 H(+) = a 1-acyl-2-[(9Z)-hexadecenoyl]-glycerolipid + 2 oxidized [2Fe-2S]-[ferredoxin] + 2 H2O (RHEA:46768)
Cofactors recorded on its proteins: Fe(2+) (1)
Pathways recorded on its proteins:
- Lipid metabolism; fatty acid biosynthesis (1)

Swiss-Prot proteins (1 in 1 organisms):
- Nostoc sp. (strain 36): desC2 (Q704E9)

This is EC 1.14.19.27, sn-2 palmitoyl-lipid 9-desaturase.
Class: Oxidoreductases (EC 1.-.-.-) > Acting on paired donors, with incorporation or reduction of molecular oxygen. The oxygen incorporated need not be derived from O2 (EC 1.14.-.-) > With oxidation of a pair of donors resulting in the reduction of molecular oxygen to two molecules of water (EC 1.14.19.-)
Comments:
- The enzyme, characterized from the cyanobacterium Nostoc sp. 36, introduces a cis double bond at carbon 9 of palmitoyl groups (16:0) attached to the sn-2 position of glycerolipids.
